aurachin C:NADPH:oxygen oxidoreductase (aurachin-C-epoxide-forming)
KEGG reaction R11385

## Equation
Aurachin C + NADPH + H+ + Oxygen <=> Aurachin C epoxide + NADP+ + H2O

## Compounds
* H2O (C00001, H2O)
* NADPH (C00005, C21H30N7O17P3)
* NADP+ (C00006, C21H29N7O17P3)
* Oxygen (C00007, O2)
* H+ (C00080, H)
* Aurachin C (C21330, C25H33NO2)
* Aurachin C epoxide (C21331, C25H33NO3)

## Substrate-product pairs
* Aurachin C / Aurachin C epoxide (RC03423)

## Enzymes
* aurachin C monooxygenase/isomerase (EC 1.14.13.222)

## Comment
* the first step of two-step reaction (see R11383, R11385+R11386)

## Cross-references
* RHEA: 49011
